DNA Binding;TF Binding: TF co-factor binding;TF Gene;Transactivation
Organism: Homo sapiens
Source: Lambert2018, tfcat annot

Members (3):
1. CIITA, PITX2, SKIL